Reaction: H2O + 2-Methylprop-2-enoyl-CoA <-> (S)-3-Hydroxyisobutyryl-CoA (SABIO-RK)
Pathways: Metabolic pathways; Valine, leucine and isoleucine degradation
KEGG Reaction: R04224
MetaNetX Reaction: MNXR151687
Rhea Reaction: 31176
MetaCyc Reaction: METHYLACYLYLCOA-HYDROXY-RXN

Homo sapiens: enoyl-CoA hydratase (EC 4.2.1.17). Source: The valine catabolic pathway in human liver: effect of cirrhosis on enzyme activities (PMID 8938168).
  - H2O + 2-Methylprop-2-enoyl-CoA => (S)-3-Hydroxyisobutyryl-CoA; tissue liver
  - H2O + 2-Methylprop-2-enoyl-CoA => (S)-3-Hydroxyisobutyryl-CoA; tissue cyrrhotic liver
Homo sapiens: enoyl-CoA hydratase (EC 4.2.1.17), ECHS1 (P30084). Source: Clinical, biochemical and metabolic characterisation of a mild form of human short-chain enoyl-CoA hydratase deficiency: significance of increased N-acetyl-S-(2-carboxypropyl)cysteine excretion (PMID 26251176).
  - H2O + 2-Methylprop-2-enoyl-CoA => (S)-3-Hydroxyisobutyryl-CoA; rate law Michaelis-Menten; recombinant; pH 8, 30 °C; Vmax 0.0002693 mol s^-1 g^-1, Km(2-Methylprop-2-enoyl-CoA) 5.809e-05 M